CTP biosynthesis via de novo pathway in Helicobacter pylori (strain HPAG1)

Class: Pyrimidine metabolism

Sub-pathway: UDP from UMP (UMPK route)
Step 1 of 1: Uridylate kinase, gene pyrH (HPAG1_0762), UniProt Q1CT93, EC 2.7.4.22
  UMP + ATP = UDP + ADP [RHEA:24400]
  Regulation: Inhibited by UTP.
  Location: Cytoplasm
  Evidence for the pathway: by sequence model

Sub-pathway: CTP from UDP
Step 2 of 2: CTP synthase, gene pyrG (HPAG1_0344), UniProt Q1CUG1, EC 6.3.4.2
  UTP + L-glutamine + ATP + H2O = CTP + L-glutamate + ADP + phosphate + 2 H(+) [RHEA:26426]
  L-glutamine + H2O = L-glutamate + NH4(+) [RHEA:15889]
  UTP + NH4(+) + ATP = CTP + ADP + phosphate + 2 H(+) [RHEA:16597]
  Regulation: Allosterically activated by GTP, when glutamine is the substrate; GTP has no effect on the reaction when ammonia is the substrate. The allosteric effector GTP functions by stabilizing the protein conformation that binds the tetrahedral intermediate(s) formed during glutamine hydrolysis. Inhibited by the product CTP, via allosteric rather than competitive inhibition.
  Function: Catalyzes the ATP-dependent amination of UTP to CTP with either L-glutamine or ammonia as the source of nitrogen. Regulates intracellular CTP levels through interactions with the four ribonucleotide triphosphates.
  Evidence for the pathway: by sequence model
